AMP biosynthesis via de novo pathway in Synechococcus sp. (strain JA-3-3Ab) (Cyanobacteria bacterium Yellowstone A-Prime)

Class: Purine metabolism

Sub-pathway: AMP from IMP
Step 1 of 2: Adenylosuccinate synthetase, gene purA (CYA_2899), UniProt Q2JQX5, EC 6.3.4.4
  IMP + L-aspartate + GTP = N(6)-(1,2-dicarboxyethyl)-AMP + GDP + phosphate + 2 H(+) [RHEA:15753]
  Cofactors: Mg(2+)
  Location: Cytoplasm
  Evidence for the pathway: by sequence model
